Pathway figure: The Double Life of Irs
Paper: The Double Life of Irs. Rebecca A. Haeusler, et al. Cell Metab. 2008 Jul;8(1):7-9. PMC2712626, F1
Possible Homo sapiens genes, matched automatically to the figure's text: FOXO1, IRS2, IRS1, FOXA2, TG

Caption: (A) The prevailing model had been that liver insulin signaling occurred by way of branched pathways. One pathway, associated with Irs2 and Foxo1, was thought to preside over the inhibition of glucose production (indicated by a red “tee” symbol). The other pathway, mediated by Irs1 and Foxa2, was thought to mediate lipid synthesis and lipoprotein assembly/secretion (indicated by a thick green arrow).(B) The work of Kubota et al. and Dong et al. supports a model in which Irs1 and Irs2 act in different conditions (fasting or feeding), but in essentially linear pathways, both effected through Foxo1. The decrease in TG levels and secretion in double Irs knockouts (denoted by the thin green line, as opposed to the thick green line in A) is consistent with a role of excessive insulin signaling, rather than insulin resistance, in the pathogenesis of the lipid abnormalities of type 2 diabetes.
